HHAT, hedgehog acyltransferase (Homo sapiens)

Lipid-related gene in the LIPID MAPS Proteome Database (LMP004595). Gene ID 55733. UniProt Q5VTY9.

Synonyms: MART2; SKI1; Skn
Map Location: 1q32
EC Number: 2.3.1.-
Summary: 'Skinny hedgehog' (SKI1) encodes an enzyme that acts within the secretory pathway to catalyze amino-terminal palmitoylation of 'hedgehog' (see MIM 600725).[supplied by OMIM, Jul 2002]
Function: Catalyzes N-terminal palmitoylation of SHH; which is required for SHH signaling (By similarity). May bind GTP.
Similarity: Belongs to the membrane-bound acyltransferase family. HHAT subfamily.
Subcellular Location: Endoplasmic reticulum membrane {ECO
Tissue Specificity: Ubiquitously expressed in normal tissues and cancer cell lines.
Reactome pathways: Hedgehog ligand biogenesis; Hh ligand biogenesis disease; Processing-defective Hh variants abrogate ligand secretion
GO function: GTP binding (IEA); palmitoyltransferase activity (IEA)
GO process: multicellular organismal development (IEA); protein palmitoylation (IEA); smoothened signaling pathway (IEA)
GO component: endoplasmic reticulum (IEA); integral component of membrane (IEA)
Domains: Membrane bound O-acyl transferase, MBOAT